UDP-N-acetyl-alpha-D-glucosamine 3'-phosphate
KEGG compound C20245

Properties:
- Formula: C17H28N3O20P3
- Exact mass: 687.0479
- Mol weight: 687.33

Reactions:
- ATP + UDP-N-acetyl-alpha-D-glucosamine <=> ADP + UDP-N-acetyl-alpha-D-glucosamine 3'-phosphate (R09946, EC 2.7.1.176)

Cross-references:
- PubChem: 163311988
